# Vancomycin resistance Action Pathway (VanE operon) (PW292445)

Organism: Enterococcus faecalis
Category: Drug Action

## Summary
The VanE-type vancomycin resistance pathway enables enterococcal bacteria to resist the action of the glycopeptide antibiotic vancomycin. This pathway involves a series of genes organized in an the VanE operon, which encodes enzymes and regulatory proteins that alter the bacterial cell wall, making it resistant to vancomycin. The operon is made up of 5 genes which can be divided into regulatory (vanR and vanS) and resistance (vanE, vanXY and vanT). The vanR gene is a response regulator that is part of a two-component regulatory system and activates transcription once phosphorylated by histidine kinase that is encoded by vanS, after detecting vancomycin. The VanE gene encodes D-Ala-D-Lac ligase that synthesizes the D-Ala-D-Lac dipeptide, which replaces the normal D-Ala-D-Ala in the peptidoglycan precursor to which vancomycin has less affinity. vanXY gene encodes a bifunctional D,D-dipeptidase and D,D-carboxypeptidase that hydrolyzes any remaining D-Ala-D-Ala dipeptides and removes D-alanine from peptidoglycan precursors (UDP-MurNAc-pentapeptide[d-Ala]), ensuring that only D-Ala-D-Ser is incorporated into the cell wall. Lastly, VanT encodes a serine racemase that is membrane-bound and supplies d-Ser for the synthesis pathway.

## Proteins
Histidine kinase; DNA-directed RNA polymerase subunit beta'; DNA-directed RNA polymerase subunit omega; DNA-directed RNA polymerase subunit beta; DNA-directed RNA polymerase subunit alpha; D-alanine--D-alanine ligase; D-alanyl-D-alanine dipeptidase; RpoA

## Genes in the diagram
rpoC, rpoZ, rpoB, rpoA, vanE, vanX

## Compounds and other labels in the diagram
Phosphate; Promoter